Target: IL17A
Organism: Homo sapiens
Identifier: Q16552
Protein name: Interleukin-17A

Regulation collected from pathway and interaction resources:
IL17RA (Interleukin-17 receptor A) inhibits IL17A [HINT, HPMR, HPRD, InnateDB, Wang; PMID 19838198, 23695682, 28827714, 33961781, 35863378, 36260993, 9367539, 11058597, 17911633, 18684971]
Signalling regulators without a cited paper, each inhibits IL17A: CCN1, IFNG, STAT1, TNFSF4 [Wang]
Signalling regulators without a cited paper, each activates IL17A: IL23A, IL6, KLRK1, LRBA, NFKB1, NFKBIA, RELA, STAT3, TGFB1, TLR6, UBE3A [Wang]; TRAF3IP2 [KEGG]
RORC (Nuclear receptor ROR-gamma) induces transcription of IL17A [CytReg, DoRothEA-A, KEGG, SIGNOR, TRRUST, DoRothEA confidence A; PMID 16990136, 18164222, 18434325, 19578368, 21151104, 21674483, 22989874, 24362892, 25583575]
STAT3 (Signal transducer and activator of transcription 3) induces transcription of IL17A [CytReg, ExTRI, KEGG, NTNU.Curated; PMID 16698929, 17363300, 19265112, 20493732, 21151104, 21949021, 22665476, 24412612]
BATF (Basic leucine zipper transcriptional factor ATF-like) induces transcription of IL17A [CytReg, ExTRI; PMID 19578362, 21572431, 22983707, 23203924, 24584090]
FOXP3 (Forkhead box protein P3) represses transcription of IL17A [CytReg, ExTRI, GEREDB, NTNU.Curated; PMID 18434325, 19088203, 19877017, 20221429, 23409930]
RORA (Nuclear receptor ROR-alpha) induces transcription of IL17A [CytReg, ExTRI, GEREDB, KEGG; PMID 18164222, 18825747, 19494286, 20383124, 25583575]
IRF4 (Interferon regulatory factor 4) induces transcription of IL17A [CytReg, ExTRI, GEREDB; PMID 19062315, 20697158, 21305677, 22983707]
NFKB1 complex induces transcription of IL17A [CytReg, ExTRI, TRRUST; PMID 12165487, 17161467, 21243522, 22319003]
NFKB1+NFKB2 complex induces transcription of IL17A [CytReg, ExTRI, TRRUST; PMID 12165487, 17161467, 21243522, 22319003]
NFKB1+REL complex induces transcription of IL17A [CytReg, ExTRI, TRRUST; PMID 12165487, 17161467, 21243522, 22319003]
NFKB1+RELA complex induces transcription of IL17A [CytReg, ExTRI, TRRUST; PMID 12165487, 17161467, 21243522, 22319003]
NFKB1+RELB complex induces transcription of IL17A [CytReg, ExTRI, TRRUST; PMID 12165487, 17161467, 21243522, 22319003]
NFKB2 complex induces transcription of IL17A [CytReg, ExTRI, TRRUST; PMID 12165487, 17161467, 21243522, 22319003]
NFKB2+REL complex induces transcription of IL17A [CytReg, ExTRI, TRRUST; PMID 12165487, 17161467, 21243522, 22319003]
NFKB2+RELA complex induces transcription of IL17A [CytReg, ExTRI, TRRUST; PMID 12165487, 17161467, 21243522, 22319003]
NFKB2+RELB complex induces transcription of IL17A [CytReg, ExTRI, TRRUST; PMID 12165487, 17161467, 21243522, 22319003]
REL complex induces transcription of IL17A [CytReg, ExTRI, TRRUST; PMID 12165487, 17161467, 21243522, 22319003]
RELA complex induces transcription of IL17A [CytReg, ExTRI, TRRUST; PMID 12165487, 17161467, 21243522, 22319003]
RELA+RELB complex induces transcription of IL17A [CytReg, ExTRI, TRRUST; PMID 12165487, 17161467, 21243522, 22319003]
RELB complex induces transcription of IL17A [CytReg, ExTRI, TRRUST; PMID 12165487, 17161467, 21243522, 22319003]
REL+RELA complex induces transcription of IL17A [CytReg, ExTRI, TRRUST; PMID 12165487, 17161467, 21243522, 22319003]
REL+RELB complex induces transcription of IL17A [CytReg, ExTRI, TRRUST; PMID 12165487, 17161467, 21243522, 22319003]
FOSB+JUN complex induces transcription of IL17A [CytReg, ExTRI; PMID 21600798, 22983707, 23125217]
FOSB+JUNB complex induces transcription of IL17A [CytReg, ExTRI; PMID 21600798, 22983707, 23125217]
FOSB+JUND complex induces transcription of IL17A [CytReg, ExTRI; PMID 21600798, 22983707, 23125217]
FOSL1+JUN complex induces transcription of IL17A [CytReg, ExTRI; PMID 21600798, 22983707, 23125217]
FOSL1+JUNB complex induces transcription of IL17A [CytReg, ExTRI; PMID 21600798, 22983707, 23125217]
FOSL1+JUND complex induces transcription of IL17A [CytReg, ExTRI; PMID 21600798, 22983707, 23125217]
FOSL2+JUN complex induces transcription of IL17A [CytReg, ExTRI; PMID 21600798, 22983707, 23125217]
FOSL2+JUNB complex induces transcription of IL17A [CytReg, ExTRI; PMID 21600798, 22983707, 23125217]
FOSL2+JUND complex induces transcription of IL17A [CytReg, ExTRI; PMID 21600798, 22983707, 23125217]
FOS+JUN complex induces transcription of IL17A [CytReg, ExTRI; PMID 21600798, 22983707, 23125217]
FOS+JUNB complex induces transcription of IL17A [CytReg, ExTRI; PMID 21600798, 22983707, 23125217]
FOS+JUND complex induces transcription of IL17A [CytReg, ExTRI; PMID 21600798, 22983707, 23125217]
GFI1 (Zinc finger protein Gfi-1) represses transcription of IL17A [CytReg, ExTRI, GEREDB; PMID 19188499, 19505891, 24141388]
JUN complex induces transcription of IL17A [CytReg, ExTRI; PMID 21600798, 22983707, 23125217]
JUN (Transcription factor Jun) induces transcription of IL17A [CytReg, ExTRI; PMID 21600798, 22983707, 23125217]
JUNB complex induces transcription of IL17A [CytReg, ExTRI; PMID 21600798, 22983707, 23125217]
JUNB+JUND complex induces transcription of IL17A [CytReg, ExTRI; PMID 21600798, 22983707, 23125217]
JUND complex induces transcription of IL17A [CytReg, ExTRI; PMID 21600798, 22983707, 23125217]
JUN+JUNB complex induces transcription of IL17A [CytReg, ExTRI; PMID 21600798, 22983707, 23125217]
JUN+JUND complex induces transcription of IL17A [CytReg, ExTRI; PMID 21600798, 22983707, 23125217]
NFATC1 (Nuclear factor of activated T-cells, cytoplasmic 1) induces transcription of IL17A [CytReg, ExTRI, JASPAR, KEGG, DoRothEA confidence C; PMID 15459204, 19818650, 22989874]
NFKBIZ (NF-kappa-B inhibitor zeta) induces transcription of IL17A [ExTRI, SIGNOR; PMID 18362142, 20220144, 20383124]
AHR (Aryl hydrocarbon receptor) induces transcription of IL17A [CytReg, ExTRI, NTNU.Curated; PMID 21266768, 21266776]
KLF4 (Krueppel-like factor 4) induces transcription of IL17A [CytReg, ExTRI, NTNU.Curated; PMID 21076063, 21685331]
NFATC2 (Nuclear factor of activated T-cells, cytoplasmic 2) represses transcription of IL17A [CytReg; PMID 15459204, 22989874]
NFKB1 (Nuclear factor NF-kappa-B p105 subunit) induces transcription of IL17A [CytReg, TRRUST, DoRothEA confidence D; PMID 17161467, 21243522]
NR2F6 (Nuclear receptor subfamily 2 group F member 6) induces transcription of IL17A [CytReg, ExTRI, GEREDB; PMID 18701084, 22921335]
RELA (Transcription factor p65) induces transcription of IL17A [CytReg, TRRUST, DoRothEA confidence D; PMID 17161467, 21243522]
RUNX1 (Runt-related transcription factor 1) induces transcription of IL17A [CytReg, ExTRI; PMID 18849990, 21151104]
SREBF1 (Sterol regulatory element-binding protein 1) represses transcription of IL17A [CytReg, ExTRI, NTNU.Curated; PMID 21266768, 21266776]
STAT1 (Signal transducer and activator of transcription 1-alpha/beta) induces transcription of IL17A [CytReg, ExTRI; PMID 21659501, 24408967]
CREB1 (Cyclic AMP-responsive element-binding protein 1) induces transcription of IL17A [ExTRI, GEREDB, NTNU.Curated; PMID 15218177]
EGR2 (E3 SUMO-protein ligase EGR2) induces transcription of IL17A [ExTRI, NTNU.Curated; PMID 23203924]
EOMES (Eomesodermin homolog) induces transcription of IL17A [CytReg, ExTRI; PMID 21600798]
EP300+SMAD2+STAT3 complex induces transcription of IL17A [SIGNOR; PMID 26194464]
ETV5 (ETS translocation variant 5) induces transcription of IL17A [CytReg; PMID 24486067]
EZH2 (Histone-lysine N-methyltransferase EZH2) induces transcription of IL17A [CytReg; PMID 21674483]
HDAC11 (Histone deacetylase 11) represses transcription of IL17A [TRRUST; PMID 21239696]
HNF1A (Hepatocyte nuclear factor 1-alpha) induces transcription of IL17A [CytReg; PMID 21935461]
POU2F1 (POU domain, class 2, transcription factor 1) induces transcription of IL17A [ExTRI, NTNU.Curated; PMID 24613343]
RBPJ (Recombining binding protein suppressor of hairless) induces transcription of IL17A [CytReg; PMID 19494260]
TBX21 (T-box transcription factor TBX21) induces transcription of IL17A [CytReg; PMID 21151104]
TCF7 (Transcription factor 7) represses transcription of IL17A [ExTRI, NTNU.Curated; PMID 21339363]
Transcription factors without a cited paper, each regulates transcription of IL17A: NFATC3 [JASPAR, KEGG, DoRothEA confidence C]
hsa-miR-122* targets the mRNA of IL17A [miRTarBase; PMID 33230454]
hsa-miR-126* targets the mRNA of IL17A [miRTarBase; PMID 33365067]
hsa-miR-192* targets the mRNA of IL17A [ncRDeathDB; PMID 25489847]
hsa-miR-192-5p targets the mRNA of IL17A [ncRDeathDB; PMID 25489847]
hsa-miR-30a-3p targets the mRNA of IL17A [miRTarBase; PMID 33230454]
Small molecules without a cited paper, each acts on IL17A: 5284616 [CancerDrugsDB]
Binding partners, no direction known: IL17A [HINT, HPRD; PMID 19835883, 23695682, 27184415, 27527709, 29329326, 30463010, 35066019, 35767390, 35863378, 36028520, 36260993, 37074212, 37449080, 37773269, 38574366, 9518462]; ROR1 [KEGG]; ROR2 [KEGG]

Intercellular roles and location: extracellular, intracellular, ligand, receptor, secreted